miRNAs and TGFB signaling pathway
Roles of microRNA and signaling pathway in osteoarthritis pathogenesis . Bin Xu, et al. J Zhejiang Univ Sci B. 2016 Mar;17(3):200-208. PMC4794511, Fig. 3

miRNAs and TGF-β signaling pathway

Text mining of the figure suggests these Homo sapiens genes: SMAD2, SMAD3, IGFBP5, IGF1
